A biochemical reaction

Equation:
RNA + Orthophosphate <=> RNA + NDP

Compounds:
  Orthophosphate (C00009, H3PO4)
  RNA (C00046, C10H18O13P2R2(C5H8O6PR)n)
  NDP (C00454, C5H11O10P2R)

Name of this reaction: polyribonucleotide:phosphate nucleotidyltransferase
KEGG reaction R07282

Enzymes:
  polyribonucleotide nucleotidyltransferase (EC 2.7.7.8)

Cross-references:
  RHEA: 22099
